SMIM34 (Homo sapiens): relations recorded in Comparative Toxicogenomics Database

SMIM34 is affected by Lactic Acid [PMID 30851411]; permethrin [PMID 37047231].